Mitogen-activated protein kinase kinase kinase 8 (gene MAP3K8, UniProt P41279, HMDBP08753, locus 10p11.23); also called Cancer Osaka thyroid oncogene, Proto-oncogene c-Cot, Serine/threonine-protein kinase cot, TPL-2, Tumor progression locus 2

Organism: Homo sapiens
EC: 2.7.11.25
Location: Cytoplasm
General function: Involved in magnesium ion binding
Specific function: Required for TLR4 activation of the MEK/ERK pathway. Able to activate NF-kappa-B 1 by stimulating proteasome-mediated proteolysis of NF-kappa-B 1/p105. Plays a role in the cell cycle. The longer form has some transforming activity, although it is much weaker than the activated cot oncoprotein
Domains: Pkinase (PF00069)

Associated metabolites
Magnesium; Lipopolysaccharide

Gene Ontology
Component: cytoplasm; intracellular part; cell part
Function: cation binding; map kinase kinase kinase activity; receptor signaling protein serine/threonine kinase activity; protein serine/threonine kinase activity; protein kinase activity; magnesium ion binding; atp binding; adenyl ribonucleotide binding; purine nucleoside binding; nucleoside binding; kinase activity; transferase activity, transferring phosphorus-containing groups; transferase activity; adenyl nucleotide binding; ion binding; metal ion binding; binding; catalytic activity
Process: cell cycle; protein amino acid phosphorylation; phosphorylation; phosphate metabolic process; phosphorus metabolic process; signal transduction; regulation of cellular process; cellular metabolic process; regulation of biological process; biological regulation; cellular process; metabolic process

References
PMID 14702039, PMID 15489334, PMID 18669648, PMID 15164054, PMID 15169888, PMID 2072910, PMID 8226782, PMID 8479752, PMID 10896655, PMID 1833717